1-acylglycerol-3-phosphate O-acyltransferase ABHD5 (gene ABHD5, UniProt Q8WTS1, HMDBP11598, locus 3p21); also called Abhydrolase domain-containing protein 5, Lipid droplet-binding protein CGI-58

Organism: Homo sapiens
EC: 2.3.1.51
Specific function: Lysophosphatidic acid acyltransferase which functions in phosphatidic acid biosynthesis. May regulate the cellular storage of triacylglycerol through activation of the phospholipase PNPLA2. Involved in keratinocyte differentiation.

Reactions:
Acyl-CoA+1-acyl-sn-glycerol 3-phosphate = Coenzyme A+1,2-diacyl-sn-glycerol 3-phosphate (experimental data)
Acyl-[acyl-carrier protein] + 1-Acyl-sn-glycerol 3-phosphate = Acyl-carrier protein + Phosphatidate (experimental data; R09381)

Associated metabolites:
Coenzyme A

Gene Ontology:
Biological process: triglyceride catabolic process; positive regulation of lipoprotein lipase activity; phosphatidic acid biosynthetic process; negative regulation of sequestering of triglyceride; cell differentiation; small molecule metabolic process; positive regulation of triglyceride catabolic process; fatty acid metabolic process
Cellular component: lipid particle; cytosol
Molecular function: lysophosphatidic acid acyltransferase activity; 1-acylglycerol-3-phosphate O-acyltransferase activity